Organism: Homo sapiens
Source: UniProt tissue, tissue

Members (34):
1. ACKR3, ADAM17, AKNA, BIN2, BTN3A1, BTN3A2, CCL16, CCR6, CD2, CD302, CD69, CLEC16A, CTSW, DENND1B, FCGR2B, FCGR2C, FCGR3A, FGR, GPR171, IGSF8, IL3, KLRC3, KLRC4, LILRB4, MILR1, MPEG1, NSRP1, PSTPIP1, PTPN22, RAET1L, RNF19B, SIGLEC10, UBE2L6, ZAP70

Category: Natural killer cells